Peptidyl-prolyl cis-trans isomerase D (ppiD, b0441, UniProt P0ADY1); also called PPIase D, Rotamase D

Organism: Escherichia coli K-12 MG1655
Location: Cell inner membrane; Single-pass type II membrane protein; Periplasmic side
General function: Posttranslational modification, protein turnover, chaperones
Specific function: PPIases accelerate the folding of proteins. Seems to be involved in the folding of outer membrane proteins. Its preference at the P1 position of the peptide substrate is Glu > Leu > Ala > His > Val > Phe > Ile > Gly > Lys > Thr

Reactions:
Peptidylproline (omega = 180) <=> Peptidylproline (omega = 0)

Gene Ontology:
Function: catalytic activity; isomerase activity

References:
PMID 9278503, PMID 9670013, PMID 16738553, PMID 16079137